A lipid-related gene of Saccharomyces cerevisiae S288c (LIPID MAPS Proteome Database).

EC Number: 5.3.3.8
Catalytic Activity: (3Z)-dodec-3-enoyl-CoA = (2E)-dodec-2-enoyl- CoA.
Function: Essential for the beta oxidation of unsaturated fatty acids. {ECO:0000269 PubMed:9837886}.
Induction: By oleate. {ECO:0000269 PubMed:9837886}.
Pathway: Lipid metabolism; fatty acid beta-oxidation.
Similarity: Belongs to the enoyl-CoA hydratase/isomerase family. {ECO:0000305}.
Subcellular Location: Peroxisome {ECO:0000269 PubMed:10381339, ECO:0000269 PubMed:11302517, ECO:0000269 PubMed:9837886}. Note=This location is DCI1 dependent.
Subunit: Homohexamer, dimer of trimers. Interacts with DCI1. {ECO:0000269 PubMed:10381339, ECO:0000269 PubMed:10944342, ECO:0000269 PubMed:11399063, ECO:0000269 PubMed:14741345}.
BioCyc pathways: 10-cis-heptadecenoyl-CoA degradation; 10-trans-heptadecenoyl-CoA degradation (reductase-dependent); 9-cis, 11-trans-octadecadienoyl-CoA degradation (isomerase-dependent); oleate beta-oxidation (reductase-dependent)
GO function: dodecenoyl-CoA delta-isomerase activity (IDA)
GO process: fatty acid beta-oxidation (IDA)
GO component: peroxisome (IDA)
Domains: ClpP/crotonase-like domain; Crotonase_core_superfam

The entry described above is ECI1, dodecenoyl-CoA isomerase (Saccharomyces cerevisiae S288c).